Reaction: Trimethylaminoacetone (MNXM13161) + 3 H2O (WATER) = CO2 (MNXM13) + glycine betaine (MNXM289)
Not balanced or not checked.
Compounds:
- Trimethylaminoacetone (MNXM13161; chebi:166498), C6H14NO, charge 1, SMILES CC(=O)C[N+](C)(C)C
- H2O (WATER; mnx:WATER), H2O, charge 0, SMILES [H]O[H]
- CO2 (MNXM13; chebi:16526), CO2, charge 0, SMILES O=C=O
- glycine betaine (MNXM289; chebi:17750), C5H11NO2, charge 0, SMILES C[N+](C)(C)CC(=O)[O-]

The same reaction in each source database:
- ModelSEED: 3 H2O + trimethylaminoacetone = CO2 + 9 H+ + BET

Names: RXN-5882.c

Source identifiers: ModelSEED rxn24121
MetaNetX MNXR176895
